MNXR150687: linalool 8-monooxygenase

Reaction: linalool (MNXM1483) + 2 a reduced flavin (MNXM728238) + 2 O2 (MNXM735438) = (6E)-8-oxolinalool (MNXM3401) + 2 an oxidized flavin (MNXM729100) + 3 H2O (WATER)
Not balanced or not checked.
Compounds:
- linalool (MNXM1483; chebi:17580), C10H18O, charge 0, SMILES C=CC(C)(O)CCC=C(C)C
- a reduced flavin (MNXM728238; chebi:62787), C12H11N4O2*, charge 0, SMILES [*]N1C2=CC(C)=C(C)C=C2NC2=C1NC(=O)NC2=O
- O2 (MNXM735438; chebi:15379), O2, charge 0, SMILES O=O
- (6E)-8-oxolinalool (MNXM3401; chebi:64259), C10H16O2, charge 0, SMILES C=CC(C)(O)CC/C=C(\C)C=O
- an oxidized flavin (MNXM729100; chebi:60531), C12H8N4O2*, charge -1, SMILES [*]N1C2=CC(C)=C(C)C=C2N=C2C(=O)[N-]C(=O)N=C21
- H2O (WATER; mnx:WATER), H2O, charge 0, SMILES [H]O[H]
EC numbers: 1.14.14.84 (linalool 8-monooxygenase)

The same reaction in each source database:
- MetaCyc RXN-12967: (RS)-linalool + 2 a reduced [NADPH-hemoprotein reductase] + 2 dioxygen => (6E)-8-oxolinalool + 2 an oxidized [NADPH-hemoprotein reductase] + 3 H2O
